Organism: Arabidopsis thaliana
Source: GreenCells
Tissue: root

Published markers (15):
- NTL (NTF2-like protein): NTL; https://doi.org/10.1104/pp.18.01482
- AT5G20030 (Plant Tudor-like RNA-binding protein): AT5G20030; https://doi.org/10.1104/pp.18.01482
- AT1G61760 (Late embryogenesis abundant (LEA) hydroxyproline-rich glycoprotein family): AT1G61760; https://doi.org/10.1104/pp.18.01482
- bZIP6 (basic leucine-zipper 6): bZIP6; https://doi.org/10.1016/j.devcel.2022.01.008
- AT5G53030 (uncharacterized protein): AT5G53030; https://doi.org/10.1104/pp.18.01482
- CLE26 (CLAVATA3/ESR-RELATED 26): CLE26; https://doi.org/10.1104/pp.18.01482
- APL (Homeodomain-like superfamily protein): APL; https://doi.org/10.1016/j.devcel.2022.01.008
- AT3G47180 (RING/U-box superfamily protein): AT3G47180; https://doi.org/10.1104/pp.18.01482
- RTM1 (Mannose-binding lectin superfamily protein): RTM1; https://doi.org/10.1104/pp.18.01482
- AT1G05770 (Mannose-binding lectin superfamily protein): JAL2; https://doi.org/10.1104/pp.18.01482
- RTM3 (RESTRICTED TEV MOVEMENT 3): RTM3; https://doi.org/10.1104/pp.18.01482
- UBC17 (ubiquitin-conjugating enzyme 17): UBC17; https://doi.org/10.1016/j.devcel.2022.01.008
- AT4G03500 (Ankyrin repeat family protein): AT4G03500; https://doi.org/10.1104/pp.18.01482
- AT5G04080 (cysteine-rich TM module stress tolerance protein): AT5G04080; https://doi.org/10.1016/j.devcel.2022.01.008
- AT1G29520 (AWPM-19-like family protein): AT1G29520; https://doi.org/10.1104/pp.18.01482

Cell type: Phloem, root
